Lai2014 - Hemiconcerted MWC model of intact calmodulin with two targets (BioModels BIOMD0000000574) (part 6 of 6)

Organism: Mammalia
Publication: PMID 25611683
Annotated as: GO:0004683

Lai2014 - Hemiconcerted MWC model of intact calmodulin with two targets
This model is described in the article:
Modulation of calmodulin lobes by different targets: an allosteric model with hemiconcerted conformational transitions.
Lai M, Brun D, Edelstein SJ, Le Novère N.
PLoS Comput. Biol. 2015 Jan; 11(1): e1004063
Abstract:
Calmodulin is a calcium-binding protein ubiquitous in eukaryotic cells, involved in numerous calcium-regulated biological phenomena, such as synaptic plasticity, muscle contraction, cell cycle, and circadian rhythms. It exibits a characteristic dumbell shape, with two globular domains (N- and C-terminal lobe) joined by a linker region. Each lobe can take alternative conformations, affected by the binding of calcium and target proteins. Calmodulin displays considerable functional flexibility due to its capability to bind different targets, often in a tissue-specific fashion. In various specific physiological environments (e.g. skeletal muscle, neuron dendritic spines) several targets compete for the same calmodulin pool, regulating its availability and affinity for calcium. In this work, we sought to understand the general principles underlying calmodulin modulation by different target proteins, and to account for simultaneous effects of multiple competing targets, thus enabling a more realistic simulation of calmodulin-dependent pathways. We built a mechanistic allosteric model of calmodulin, based on an hemiconcerted framework: each calmodulin lobe can exist in two conformations in thermodynamic equilibrium, with different affinities for calcium and different affinities for each target. Each lobe was allowed to switch conformation on its own. The model was parameterised and validated against experimental data from the literature. In spite of its simplicity, a two-state allosteric model was able to satisfactorily represent several sets of experiments, in particular the binding of calcium on intact and truncated calmodulin and the effect of different skMLCK peptides on calmodulin's saturation curve. The model can also be readily extended to include multiple targets. We show that some targets stabilise the low calcium affinity T state while others stabilise the high affinity R state. Most of the effects produced by calmodulin targets can be explained as modulation of a pre-existing dynamic equilibrium between different conformations of calmodulin's lobes, in agreement with linkage theory and MWC-type models.

- ybar_tot = (1 * cam_RR_A_0 + 1 * cam_RR_A_rbp + 1 * cam_RR_A_tbp + 1 * cam_RR_B_0 + 1 * cam_RR_B_rbp + 1 * cam_RR_B_tbp + 1 * cam_RR_C_0 + 1 * cam_RR_C_rbp + 1 * cam_RR_C_tbp + 1 * cam_RR_D_0 + 1 * cam_RR_D_rbp + 1 * cam_RR_D_tbp + 2 * cam_RR_AB_0 + 2 * cam_RR_AB_rbp + 2 * cam_RR_AB_tbp + 2 * cam_RR_AC_0 + 2 * cam_RR_AC_rbp + 2 * cam_RR_AC_tbp + 2 * cam_RR_AD_0 + 2 * cam_RR_AD_rbp + 2 * cam_RR_AD_tbp + 2 * cam_RR_BC_0 + 2 * cam_RR_BC_rbp + 2 * cam_RR_BC_tbp + 2 * cam_RR_BD_0 + 2 * cam_RR_BD_rbp + 2 * cam_RR_BD_tbp + 2 * cam_RR_CD_0 + 2 * cam_RR_CD_rbp + 2 * cam_RR_CD_tbp + 3 * cam_RR_ABC_0 + 3 * cam_RR_ABC_rbp + 3 * cam_RR_ABC_tbp + 3 * cam_RR_ABD_0 + 3 * cam_RR_ABD_rbp + 3 * cam_RR_ABD_tbp + 3 * cam_RR_ACD_0 + 3 * cam_RR_ACD_rbp + 3 * cam_RR_ACD_tbp + 3 * cam_RR_BCD_0 + 3 * cam_RR_BCD_rbp + 3 * cam_RR_BCD_tbp + 4 * cam_RR_ABCD_0 + 4 * cam_RR_ABCD_rbp + 4 * cam_RR_ABCD_tbp + 1 * cam_RT_A_0 + 1 * cam_RT_A_rbp + 1 * cam_RT_A_tbp + 1 * cam_RT_B_0 + 1 * cam_RT_B_rbp + 1 * cam_RT_B_tbp + 1 * cam_RT_C_0 + 1 * cam_RT_C_rbp + 1 * cam_RT_C_tbp + 1 * cam_RT_D_0 + 1 * cam_RT_D_rbp + 1 * cam_RT_D_tbp + 2 * cam_RT_AB_0 + 2 * cam_RT_AB_rbp + 2 * cam_RT_AB_tbp + 2 * cam_RT_AC_0 + 2 * cam_RT_AC_rbp + 2 * cam_RT_AC_tbp + 2 * cam_RT_AD_0 + 2 * cam_RT_AD_rbp + 2 * cam_RT_AD_tbp + 2 * cam_RT_BC_0 + 2 * cam_RT_BC_rbp + 2 * cam_RT_BC_tbp + 2 * cam_RT_BD_0 + 2 * cam_RT_BD_rbp + 2 * cam_RT_BD_tbp + 2 * cam_RT_CD_0 + 2 * cam_RT_CD_rbp + 2 * cam_RT_CD_tbp + 3 * cam_RT_ABC_0 + 3 * cam_RT_ABC_rbp + 3 * cam_RT_ABC_tbp + 3 * cam_RT_ABD_0 + 3 * cam_RT_ABD_rbp + 3 * cam_RT_ABD_tbp + 3 * cam_RT_ACD_0 + 3 * cam_RT_ACD_rbp + 3 * cam_RT_ACD_tbp + 3 * cam_RT_BCD_0 + 3 * cam_RT_BCD_rbp + 3 * cam_RT_BCD_tbp + 4 * cam_RT_ABCD_0 + 4 * cam_RT_ABCD_rbp + 4 * cam_RT_ABCD_tbp + 1 * cam_TR_A_0 + 1 * cam_TR_A_rbp + 1 * cam_TR_A_tbp + 1 * cam_TR_B_0 + 1 * cam_TR_B_rbp + 1 * cam_TR_B_tbp + 1 * cam_TR_C_0 + 1 * cam_TR_C_rbp + 1 * cam_TR_C_tbp + 1 * cam_TR_D_0 + 1 * cam_TR_D_rbp + 1 * cam_TR_D_tbp + 2 * cam_TR_AB_0 + 2 * cam_TR_AB_rbp + 2 * cam_TR_AB_tbp + 2 * cam_TR_AC_0 + 2 * cam_TR_AC_rbp + 2 * cam_TR_AC_tbp + 2 * cam_TR_AD_0 + 2 * cam_TR_AD_rbp + 2 * cam_TR_AD_tbp + 2 * cam_TR_BC_0 + 2 * cam_TR_BC_rbp + 2 * cam_TR_BC_tbp + 2 * cam_TR_BD_0 + 2 * cam_TR_BD_rbp + 2 * cam_TR_BD_tbp + 2 * cam_TR_CD_0 + 2 * cam_TR_CD_rbp + 2 * cam_TR_CD_tbp + 3 * cam_TR_ABC_0 + 3 * cam_TR_ABC_rbp + 3 * cam_TR_ABC_tbp + 3 * cam_TR_ABD_0 + 3 * cam_TR_ABD_rbp + 3 * cam_TR_ABD_tbp + 3 * cam_TR_ACD_0 + 3 * cam_TR_ACD_rbp + 3 * cam_TR_ACD_tbp + 3 * cam_TR_BCD_0 + 3 * cam_TR_BCD_rbp + 3 * cam_TR_BCD_tbp + 4 * cam_TR_ABCD_0 + 4 * cam_TR_ABCD_rbp + 4 * cam_TR_ABCD_tbp + 1 * cam_TT_A_0 + 1 * cam_TT_A_rbp + 1 * cam_TT_A_tbp + 1 * cam_TT_B_0 + 1 * cam_TT_B_rbp + 1 * cam_TT_B_tbp + 1 * cam_TT_C_0 + 1 * cam_TT_C_rbp + 1 * cam_TT_C_tbp + 1 * cam_TT_D_0 + 1 * cam_TT_D_rbp + 1 * cam_TT_D_tbp + 2 * cam_TT_AB_0 + 2 * cam_TT_AB_rbp + 2 * cam_TT_AB_tbp + 2 * cam_TT_AC_0 + 2 * cam_TT_AC_rbp + 2 * cam_TT_AC_tbp + 2 * cam_TT_AD_0 + 2 * cam_TT_AD_rbp + 2 * cam_TT_AD_tbp + 2 * cam_TT_BC_0 + 2 * cam_TT_BC_rbp + 2 * cam_TT_BC_tbp + 2 * cam_TT_BD_0 + 2 * cam_TT_BD_rbp + 2 * cam_TT_BD_tbp + 2 * cam_TT_CD_0 + 2 * cam_TT_CD_rbp + 2 * cam_TT_CD_tbp + 3 * cam_TT_ABC_0 + 3 * cam_TT_ABC_rbp + 3 * cam_TT_ABC_tbp + 3 * cam_TT_ABD_0 + 3 * cam_TT_ABD_rbp + 3 * cam_TT_ABD_tbp + 3 * cam_TT_ACD_0 + 3 * cam_TT_ACD_rbp + 3 * cam_TT_ACD_tbp + 3 * cam_TT_BCD_0 + 3 * cam_TT_BCD_rbp + 3 * cam_TT_BCD_tbp + 4 * cam_TT_ABCD_0 + 4 * cam_TT_ABCD_rbp + 4 * cam_TT_ABCD_tbp) / (4 * cam_tot)
- cam_tbp_bound_fraction = (cam_RR_0_tbp + cam_RR_A_tbp + cam_RR_B_tbp + cam_RR_C_tbp + cam_RR_D_tbp + cam_RR_AB_tbp + cam_RR_AC_tbp + cam_RR_AD_tbp + cam_RR_BC_tbp + cam_RR_BD_tbp + cam_RR_CD_tbp + cam_RR_ABC_tbp + cam_RR_ABD_tbp + cam_RR_ACD_tbp + cam_RR_BCD_tbp + cam_RR_ABCD_tbp + cam_RT_0_tbp + cam_RT_A_tbp + cam_RT_B_tbp + cam_RT_C_tbp + cam_RT_D_tbp + cam_RT_AB_tbp + cam_RT_AC_tbp + cam_RT_AD_tbp + cam_RT_BC_tbp + cam_RT_BD_tbp + cam_RT_CD_tbp + cam_RT_ABC_tbp + cam_RT_ABD_tbp + cam_RT_ACD_tbp + cam_RT_BCD_tbp + cam_RT_ABCD_tbp + cam_TR_0_tbp + cam_TR_A_tbp + cam_TR_B_tbp + cam_TR_C_tbp + cam_TR_D_tbp + cam_TR_AB_tbp + cam_TR_AC_tbp + cam_TR_AD_tbp + cam_TR_BC_tbp + cam_TR_BD_tbp + cam_TR_CD_tbp + cam_TR_ABC_tbp + cam_TR_ABD_tbp + cam_TR_ACD_tbp + cam_TR_BCD_tbp + cam_TR_ABCD_tbp + cam_TT_0_tbp + cam_TT_A_tbp + cam_TT_B_tbp + cam_TT_C_tbp + cam_TT_D_tbp + cam_TT_AB_tbp + cam_TT_AC_tbp + cam_TT_AD_tbp + cam_TT_BC_tbp + cam_TT_BD_tbp + cam_TT_CD_tbp + cam_TT_ABC_tbp + cam_TT_ABD_tbp + cam_TT_ACD_tbp + cam_TT_BCD_tbp + cam_TT_ABCD_tbp) / cam_tot
- ybar_tbp = (1 * cam_RR_A_tbp + 1 * cam_RR_B_tbp + 1 * cam_RR_C_tbp + 1 * cam_RR_D_tbp + 2 * cam_RR_AB_tbp + 2 * cam_RR_AC_tbp + 2 * cam_RR_AD_tbp + 2 * cam_RR_BC_tbp + 2 * cam_RR_BD_tbp + 2 * cam_RR_CD_tbp + 3 * cam_RR_ABC_tbp + 3 * cam_RR_ABD_tbp + 3 * cam_RR_ACD_tbp + 3 * cam_RR_BCD_tbp + 4 * cam_RR_ABCD_tbp + 1 * cam_RT_A_tbp + 1 * cam_RT_B_tbp + 1 * cam_RT_C_tbp + 1 * cam_RT_D_tbp + 2 * cam_RT_AB_tbp + 2 * cam_RT_AC_tbp + 2 * cam_RT_AD_tbp + 2 * cam_RT_BC_tbp + 2 * cam_RT_BD_tbp + 2 * cam_RT_CD_tbp + 3 * cam_RT_ABC_tbp + 3 * cam_RT_ABD_tbp + 3 * cam_RT_ACD_tbp + 3 * cam_RT_BCD_tbp + 4 * cam_RT_ABCD_tbp + 1 * cam_TR_A_tbp + 1 * cam_TR_B_tbp + 1 * cam_TR_C_tbp + 1 * cam_TR_D_tbp + 2 * cam_TR_AB_tbp + 2 * cam_TR_AC_tbp + 2 * cam_TR_AD_tbp + 2 * cam_TR_BC_tbp + 2 * cam_TR_BD_tbp + 2 * cam_TR_CD_tbp + 3 * cam_TR_ABC_tbp + 3 * cam_TR_ABD_tbp + 3 * cam_TR_ACD_tbp + 3 * cam_TR_BCD_tbp + 4 * cam_TR_ABCD_tbp + 1 * cam_TT_A_tbp + 1 * cam_TT_B_tbp + 1 * cam_TT_C_tbp + 1 * cam_TT_D_tbp + 2 * cam_TT_AB_tbp + 2 * cam_TT_AC_tbp + 2 * cam_TT_AD_tbp + 2 * cam_TT_BC_tbp + 2 * cam_TT_BD_tbp + 2 * cam_TT_CD_tbp + 3 * cam_TT_ABC_tbp + 3 * cam_TT_ABD_tbp + 3 * cam_TT_ACD_tbp + 3 * cam_TT_BCD_tbp + 4 * cam_TT_ABCD_tbp) / (4 * cam_tbp_tot)
- cam_0_tot = cam_RR_0_0 + cam_RR_A_0 + cam_RR_B_0 + cam_RR_C_0 + cam_RR_D_0 + cam_RR_AB_0 + cam_RR_AC_0 + cam_RR_AD_0 + cam_RR_BC_0 + cam_RR_BD_0 + cam_RR_CD_0 + cam_RR_ABC_0 + cam_RR_ABD_0 + cam_RR_ACD_0 + cam_RR_BCD_0 + cam_RR_ABCD_0 + cam_RT_0_0 + cam_RT_A_0 + cam_RT_B_0 + cam_RT_C_0 + cam_RT_D_0 + cam_RT_AB_0 + cam_RT_AC_0 + cam_RT_AD_0 + cam_RT_BC_0 + cam_RT_BD_0 + cam_RT_CD_0 + cam_RT_ABC_0 + cam_RT_ABD_0 + cam_RT_ACD_0 + cam_RT_BCD_0 + cam_RT_ABCD_0 + cam_TR_0_0 + cam_TR_A_0 + cam_TR_B_0 + cam_TR_C_0 + cam_TR_D_0 + cam_TR_AB_0 + cam_TR_AC_0 + cam_TR_AD_0 + cam_TR_BC_0 + cam_TR_BD_0 + cam_TR_CD_0 + cam_TR_ABC_0 + cam_TR_ABD_0 + cam_TR_ACD_0 + cam_TR_BCD_0 + cam_TR_ABCD_0 + cam_TT_0_0 + cam_TT_A_0 + cam_TT_B_0 + cam_TT_C_0 + cam_TT_D_0 + cam_TT_AB_0 + cam_TT_AC_0 + cam_TT_AD_0 + cam_TT_BC_0 + cam_TT_BD_0 + cam_TT_CD_0 + cam_TT_ABC_0 + cam_TT_ABD_0 + cam_TT_ACD_0 + cam_TT_BCD_0 + cam_TT_ABCD_0
- ybarN_0 = (1 * cam_RR_A_0 + 1 * cam_RR_B_0 + 2 * cam_RR_AB_0 + 1 * cam_RR_AC_0 + 1 * cam_RR_AD_0 + 1 * cam_RR_BC_0 + 1 * cam_RR_BD_0 + 2 * cam_RR_ABC_0 + 2 * cam_RR_ABD_0 + 1 * cam_RR_ACD_0 + 1 * cam_RR_BCD_0 + 2 * cam_RR_ABCD_0 + 1 * cam_RT_A_0 + 1 * cam_RT_B_0 + 2 * cam_RT_AB_0 + 1 * cam_RT_AC_0 + 1 * cam_RT_AD_0 + 1 * cam_RT_BC_0 + 1 * cam_RT_BD_0 + 2 * cam_RT_ABC_0 + 2 * cam_RT_ABD_0 + 1 * cam_RT_ACD_0 + 1 * cam_RT_BCD_0 + 2 * cam_RT_ABCD_0 + 1 * cam_TR_A_0 + 1 * cam_TR_B_0 + 2 * cam_TR_AB_0 + 1 * cam_TR_AC_0 + 1 * cam_TR_AD_0 + 1 * cam_TR_BC_0 + 1 * cam_TR_BD_0 + 2 * cam_TR_ABC_0 + 2 * cam_TR_ABD_0 + 1 * cam_TR_ACD_0 + 1 * cam_TR_BCD_0 + 2 * cam_TR_ABCD_0 + 1 * cam_TT_A_0 + 1 * cam_TT_B_0 + 2 * cam_TT_AB_0 + 1 * cam_TT_AC_0 + 1 * cam_TT_AD_0 + 1 * cam_TT_BC_0 + 1 * cam_TT_BD_0 + 2 * cam_TT_ABC_0 + 2 * cam_TT_ABD_0 + 1 * cam_TT_ACD_0 + 1 * cam_TT_BCD_0 + 2 * cam_TT_ABCD_0) / (2 * cam_0_tot)
- ybarN_tot = (1 * cam_RR_A_0 + 1 * cam_RR_A_rbp + 1 * cam_RR_A_tbp + 1 * cam_RR_B_0 + 1 * cam_RR_B_rbp + 1 * cam_RR_B_tbp + 2 * cam_RR_AB_0 + 2 * cam_RR_AB_rbp + 2 * cam_RR_AB_tbp + 1 * cam_RR_AC_0 + 1 * cam_RR_AC_rbp + 1 * cam_RR_AC_tbp + 1 * cam_RR_AD_0 + 1 * cam_RR_AD_rbp + 1 * cam_RR_AD_tbp + 1 * cam_RR_BC_0 + 1 * cam_RR_BC_rbp + 1 * cam_RR_BC_tbp + 1 * cam_RR_BD_0 + 1 * cam_RR_BD_rbp + 1 * cam_RR_BD_tbp + 2 * cam_RR_ABC_0 + 2 * cam_RR_ABC_rbp + 2 * cam_RR_ABC_tbp + 2 * cam_RR_ABD_0 + 2 * cam_RR_ABD_rbp + 2 * cam_RR_ABD_tbp + 1 * cam_RR_ACD_0 + 1 * cam_RR_ACD_rbp + 1 * cam_RR_ACD_tbp + 1 * cam_RR_BCD_0 + 1 * cam_RR_BCD_rbp + 1 * cam_RR_BCD_tbp + 2 * cam_RR_ABCD_0 + 2 * cam_RR_ABCD_rbp + 2 * cam_RR_ABCD_tbp + 1 * cam_RT_A_0 + 1 * cam_RT_A_rbp + 1 * cam_RT_A_tbp + 1 * cam_RT_B_0 + 1 * cam_RT_B_rbp + 1 * cam_RT_B_tbp + 2 * cam_RT_AB_0 + 2 * cam_RT_AB_rbp + 2 * cam_RT_AB_tbp + 1 * cam_RT_AC_0 + 1 * cam_RT_AC_rbp + 1 * cam_RT_AC_tbp + 1 * cam_RT_AD_0 + 1 * cam_RT_AD_rbp + 1 * cam_RT_AD_tbp + 1 * cam_RT_BC_0 + 1 * cam_RT_BC_rbp + 1 * cam_RT_BC_tbp + 1 * cam_RT_BD_0 + 1 * cam_RT_BD_rbp + 1 * cam_RT_BD_tbp + 2 * cam_RT_ABC_0 + 2 * cam_RT_ABC_rbp + 2 * cam_RT_ABC_tbp + 2 * cam_RT_ABD_0 + 2 * cam_RT_ABD_rbp + 2 * cam_RT_ABD_tbp + 1 * cam_RT_ACD_0 + 1 * cam_RT_ACD_rbp + 1 * cam_RT_ACD_tbp + 1 * cam_RT_BCD_0 + 1 * cam_RT_BCD_rbp + 1 * cam_RT_BCD_tbp + 2 * cam_RT_ABCD_0 + 2 * cam_RT_ABCD_rbp + 2 * cam_RT_ABCD_tbp + 1 * cam_TR_A_0 + 1 * cam_TR_A_rbp + 1 * cam_TR_A_tbp + 1 * cam_TR_B_0 + 1 * cam_TR_B_rbp + 1 * cam_TR_B_tbp + 2 * cam_TR_AB_0 + 2 * cam_TR_AB_rbp + 2 * cam_TR_AB_tbp + 1 * cam_TR_AC_0 + 1 * cam_TR_AC_rbp + 1 * cam_TR_AC_tbp + 1 * cam_TR_AD_0 + 1 * cam_TR_AD_rbp + 1 * cam_TR_AD_tbp + 1 * cam_TR_BC_0 + 1 * cam_TR_BC_rbp + 1 * cam_TR_BC_tbp + 1 * cam_TR_BD_0 + 1 * cam_TR_BD_rbp + 1 * cam_TR_BD_tbp + 2 * cam_TR_ABC_0 + 2 * cam_TR_ABC_rbp + 2 * cam_TR_ABC_tbp + 2 * cam_TR_ABD_0 + 2 * cam_TR_ABD_rbp + 2 * cam_TR_ABD_tbp + 1 * cam_TR_ACD_0 + 1 * cam_TR_ACD_rbp + 1 * cam_TR_ACD_tbp + 1 * cam_TR_BCD_0 + 1 * cam_TR_BCD_rbp + 1 * cam_TR_BCD_tbp + 2 * cam_TR_ABCD_0 + 2 * cam_TR_ABCD_rbp + 2 * cam_TR_ABCD_tbp + 1 * cam_TT_A_0 + 1 * cam_TT_A_rbp + 1 * cam_TT_A_tbp + 1 * cam_TT_B_0 + 1 * cam_TT_B_rbp + 1 * cam_TT_B_tbp + 2 * cam_TT_AB_0 + 2 * cam_TT_AB_rbp + 2 * cam_TT_AB_tbp + 1 * cam_TT_AC_0 + 1 * cam_TT_AC_rbp + 1 * cam_TT_AC_tbp + 1 * cam_TT_AD_0 + 1 * cam_TT_AD_rbp + 1 * cam_TT_AD_tbp + 1 * cam_TT_BC_0 + 1 * cam_TT_BC_rbp + 1 * cam_TT_BC_tbp + 1 * cam_TT_BD_0 + 1 * cam_TT_BD_rbp + 1 * cam_TT_BD_tbp + 2 * cam_TT_ABC_0 + 2 * cam_TT_ABC_rbp + 2 * cam_TT_ABC_tbp + 2 * cam_TT_ABD_0 + 2 * cam_TT_ABD_rbp + 2 * cam_TT_ABD_tbp + 1 * cam_TT_ACD_0 + 1 * cam_TT_ACD_rbp + 1 * cam_TT_ACD_tbp + 1 * cam_TT_BCD_0 + 1 * cam_TT_BCD_rbp + 1 * cam_TT_BCD_tbp + 2 * cam_TT_ABCD_0 + 2 * cam_TT_ABCD_rbp + 2 * cam_TT_ABCD_tbp) / (2 * cam_tot)
- cam_0_bound_fraction = (cam_RR_0_0 + cam_RR_A_0 + cam_RR_B_0 + cam_RR_C_0 + cam_RR_D_0 + cam_RR_AB_0 + cam_RR_AC_0 + cam_RR_AD_0 + cam_RR_BC_0 + cam_RR_BD_0 + cam_RR_CD_0 + cam_RR_ABC_0 + cam_RR_ABD_0 + cam_RR_ACD_0 + cam_RR_BCD_0 + cam_RR_ABCD_0 + cam_RT_0_0 + cam_RT_A_0 + cam_RT_B_0 + cam_RT_C_0 + cam_RT_D_0 + cam_RT_AB_0 + cam_RT_AC_0 + cam_RT_AD_0 + cam_RT_BC_0 + cam_RT_BD_0 + cam_RT_CD_0 + cam_RT_ABC_0 + cam_RT_ABD_0 + cam_RT_ACD_0 + cam_RT_BCD_0 + cam_RT_ABCD_0 + cam_TR_0_0 + cam_TR_A_0 + cam_TR_B_0 + cam_TR_C_0 + cam_TR_D_0 + cam_TR_AB_0 + cam_TR_AC_0 + cam_TR_AD_0 + cam_TR_BC_0 + cam_TR_BD_0 + cam_TR_CD_0 + cam_TR_ABC_0 + cam_TR_ABD_0 + cam_TR_ACD_0 + cam_TR_BCD_0 + cam_TR_ABCD_0 + cam_TT_0_0 + cam_TT_A_0 + cam_TT_B_0 + cam_TT_C_0 + cam_TT_D_0 + cam_TT_AB_0 + cam_TT_AC_0 + cam_TT_AD_0 + cam_TT_BC_0 + cam_TT_BD_0 + cam_TT_CD_0 + cam_TT_ABC_0 + cam_TT_ABD_0 + cam_TT_ACD_0 + cam_TT_BCD_0 + cam_TT_ABCD_0) / cam_tot
- ybar_0 = (1 * cam_RR_A_0 + 1 * cam_RR_B_0 + 1 * cam_RR_C_0 + 1 * cam_RR_D_0 + 2 * cam_RR_AB_0 + 2 * cam_RR_AC_0 + 2 * cam_RR_AD_0 + 2 * cam_RR_BC_0 + 2 * cam_RR_BD_0 + 2 * cam_RR_CD_0 + 3 * cam_RR_ABC_0 + 3 * cam_RR_ABD_0 + 3 * cam_RR_ACD_0 + 3 * cam_RR_BCD_0 + 4 * cam_RR_ABCD_0 + 1 * cam_RT_A_0 + 1 * cam_RT_B_0 + 1 * cam_RT_C_0 + 1 * cam_RT_D_0 + 2 * cam_RT_AB_0 + 2 * cam_RT_AC_0 + 2 * cam_RT_AD_0 + 2 * cam_RT_BC_0 + 2 * cam_RT_BD_0 + 2 * cam_RT_CD_0 + 3 * cam_RT_ABC_0 + 3 * cam_RT_ABD_0 + 3 * cam_RT_ACD_0 + 3 * cam_RT_BCD_0 + 4 * cam_RT_ABCD_0 + 1 * cam_TR_A_0 + 1 * cam_TR_B_0 + 1 * cam_TR_C_0 + 1 * cam_TR_D_0 + 2 * cam_TR_AB_0 + 2 * cam_TR_AC_0 + 2 * cam_TR_AD_0 + 2 * cam_TR_BC_0 + 2 * cam_TR_BD_0 + 2 * cam_TR_CD_0 + 3 * cam_TR_ABC_0 + 3 * cam_TR_ABD_0 + 3 * cam_TR_ACD_0 + 3 * cam_TR_BCD_0 + 4 * cam_TR_ABCD_0 + 1 * cam_TT_A_0 + 1 * cam_TT_B_0 + 1 * cam_TT_C_0 + 1 * cam_TT_D_0 + 2 * cam_TT_AB_0 + 2 * cam_TT_AC_0 + 2 * cam_TT_AD_0 + 2 * cam_TT_BC_0 + 2 * cam_TT_BD_0 + 2 * cam_TT_CD_0 + 3 * cam_TT_ABC_0 + 3 * cam_TT_ABD_0 + 3 * cam_TT_ACD_0 + 3 * cam_TT_BCD_0 + 4 * cam_TT_ABCD_0) / (4 * cam_0_tot)
- cam_rbp_bound_fraction = (cam_RR_0_rbp + cam_RR_A_rbp + cam_RR_B_rbp + cam_RR_C_rbp + cam_RR_D_rbp + cam_RR_AB_rbp + cam_RR_AC_rbp + cam_RR_AD_rbp + cam_RR_BC_rbp + cam_RR_BD_rbp + cam_RR_CD_rbp + cam_RR_ABC_rbp + cam_RR_ABD_rbp + cam_RR_ACD_rbp + cam_RR_BCD_rbp + cam_RR_ABCD_rbp + cam_RT_0_rbp + cam_RT_A_rbp + cam_RT_B_rbp + cam_RT_C_rbp + cam_RT_D_rbp + cam_RT_AB_rbp + cam_RT_AC_rbp + cam_RT_AD_rbp + cam_RT_BC_rbp + cam_RT_BD_rbp + cam_RT_CD_rbp + cam_RT_ABC_rbp + cam_RT_ABD_rbp + cam_RT_ACD_rbp + cam_RT_BCD_rbp + cam_RT_ABCD_rbp + cam_TR_0_rbp + cam_TR_A_rbp + cam_TR_B_rbp + cam_TR_C_rbp + cam_TR_D_rbp + cam_TR_AB_rbp + cam_TR_AC_rbp + cam_TR_AD_rbp + cam_TR_BC_rbp + cam_TR_BD_rbp + cam_TR_CD_rbp + cam_TR_ABC_rbp + cam_TR_ABD_rbp + cam_TR_ACD_rbp + cam_TR_BCD_rbp + cam_TR_ABCD_rbp + cam_TT_0_rbp + cam_TT_A_rbp + cam_TT_B_rbp + cam_TT_C_rbp + cam_TT_D_rbp + cam_TT_AB_rbp + cam_TT_AC_rbp + cam_TT_AD_rbp + cam_TT_BC_rbp + cam_TT_BD_rbp + cam_TT_CD_rbp + cam_TT_ABC_rbp + cam_TT_ABD_rbp + cam_TT_ACD_rbp + cam_TT_BCD_rbp + cam_TT_ABCD_rbp) / cam_tot
- ybarC_0 = (1 * cam_RR_C_0 + 1 * cam_RR_D_0 + 1 * cam_RR_AC_0 + 1 * cam_RR_AD_0 + 1 * cam_RR_BC_0 + 1 * cam_RR_BD_0 + 2 * cam_RR_CD_0 + 1 * cam_RR_ABC_0 + 1 * cam_RR_ABD_0 + 2 * cam_RR_ACD_0 + 2 * cam_RR_BCD_0 + 2 * cam_RR_ABCD_0 + 1 * cam_RT_C_0 + 1 * cam_RT_D_0 + 1 * cam_RT_AC_0 + 1 * cam_RT_AD_0 + 1 * cam_RT_BC_0 + 1 * cam_RT_BD_0 + 2 * cam_RT_CD_0 + 1 * cam_RT_ABC_0 + 1 * cam_RT_ABD_0 + 2 * cam_RT_ACD_0 + 2 * cam_RT_BCD_0 + 2 * cam_RT_ABCD_0 + 1 * cam_TR_C_0 + 1 * cam_TR_D_0 + 1 * cam_TR_AC_0 + 1 * cam_TR_AD_0 + 1 * cam_TR_BC_0 + 1 * cam_TR_BD_0 + 2 * cam_TR_CD_0 + 1 * cam_TR_ABC_0 + 1 * cam_TR_ABD_0 + 2 * cam_TR_ACD_0 + 2 * cam_TR_BCD_0 + 2 * cam_TR_ABCD_0 + 1 * cam_TT_C_0 + 1 * cam_TT_D_0 + 1 * cam_TT_AC_0 + 1 * cam_TT_AD_0 + 1 * cam_TT_BC_0 + 1 * cam_TT_BD_0 + 2 * cam_TT_CD_0 + 1 * cam_TT_ABC_0 + 1 * cam_TT_ABD_0 + 2 * cam_TT_ACD_0 + 2 * cam_TT_BCD_0 + 2 * cam_TT_ABCD_0) / (2 * cam_0_tot)
- ybarN_tbp = (1 * cam_RR_A_tbp + 1 * cam_RR_B_tbp + 2 * cam_RR_AB_tbp + 1 * cam_RR_AC_tbp + 1 * cam_RR_AD_tbp + 1 * cam_RR_BC_tbp + 1 * cam_RR_BD_tbp + 2 * cam_RR_ABC_tbp + 2 * cam_RR_ABD_tbp + 1 * cam_RR_ACD_tbp + 1 * cam_RR_BCD_tbp + 2 * cam_RR_ABCD_tbp + 1 * cam_RT_A_tbp + 1 * cam_RT_B_tbp + 2 * cam_RT_AB_tbp + 1 * cam_RT_AC_tbp + 1 * cam_RT_AD_tbp + 1 * cam_RT_BC_tbp + 1 * cam_RT_BD_tbp + 2 * cam_RT_ABC_tbp + 2 * cam_RT_ABD_tbp + 1 * cam_RT_ACD_tbp + 1 * cam_RT_BCD_tbp + 2 * cam_RT_ABCD_tbp + 1 * cam_TR_A_tbp + 1 * cam_TR_B_tbp + 2 * cam_TR_AB_tbp + 1 * cam_TR_AC_tbp + 1 * cam_TR_AD_tbp + 1 * cam_TR_BC_tbp + 1 * cam_TR_BD_tbp + 2 * cam_TR_ABC_tbp + 2 * cam_TR_ABD_tbp + 1 * cam_TR_ACD_tbp + 1 * cam_TR_BCD_tbp + 2 * cam_TR_ABCD_tbp + 1 * cam_TT_A_tbp + 1 * cam_TT_B_tbp + 2 * cam_TT_AB_tbp + 1 * cam_TT_AC_tbp + 1 * cam_TT_AD_tbp + 1 * cam_TT_BC_tbp + 1 * cam_TT_BD_tbp + 2 * cam_TT_ABC_tbp + 2 * cam_TT_ABD_tbp + 1 * cam_TT_ACD_tbp + 1 * cam_TT_BCD_tbp + 2 * cam_TT_ABCD_tbp) / (2 * cam_tbp_tot)
- ybarC_tbp = (1 * cam_RR_C_tbp + 1 * cam_RR_D_tbp + 1 * cam_RR_AC_tbp + 1 * cam_RR_AD_tbp + 1 * cam_RR_BC_tbp + 1 * cam_RR_BD_tbp + 2 * cam_RR_CD_tbp + 1 * cam_RR_ABC_tbp + 1 * cam_RR_ABD_tbp + 2 * cam_RR_ACD_tbp + 2 * cam_RR_BCD_tbp + 2 * cam_RR_ABCD_tbp + 1 * cam_RT_C_tbp + 1 * cam_RT_D_tbp + 1 * cam_RT_AC_tbp + 1 * cam_RT_AD_tbp + 1 * cam_RT_BC_tbp + 1 * cam_RT_BD_tbp + 2 * cam_RT_CD_tbp + 1 * cam_RT_ABC_tbp + 1 * cam_RT_ABD_tbp + 2 * cam_RT_ACD_tbp + 2 * cam_RT_BCD_tbp + 2 * cam_RT_ABCD_tbp + 1 * cam_TR_C_tbp + 1 * cam_TR_D_tbp + 1 * cam_TR_AC_tbp + 1 * cam_TR_AD_tbp + 1 * cam_TR_BC_tbp + 1 * cam_TR_BD_tbp + 2 * cam_TR_CD_tbp + 1 * cam_TR_ABC_tbp + 1 * cam_TR_ABD_tbp + 2 * cam_TR_ACD_tbp + 2 * cam_TR_BCD_tbp + 2 * cam_TR_ABCD_tbp + 1 * cam_TT_C_tbp + 1 * cam_TT_D_tbp + 1 * cam_TT_AC_tbp + 1 * cam_TT_AD_tbp + 1 * cam_TT_BC_tbp + 1 * cam_TT_BD_tbp + 2 * cam_TT_CD_tbp + 1 * cam_TT_ABC_tbp + 1 * cam_TT_ABD_tbp + 2 * cam_TT_ACD_tbp + 2 * cam_TT_BCD_tbp + 2 * cam_TT_ABCD_tbp) / (2 * cam_tbp_tot)
- ybarC_tot = (1 * cam_RR_C_0 + 1 * cam_RR_C_rbp + 1 * cam_RR_C_tbp + 1 * cam_RR_D_0 + 1 * cam_RR_D_rbp + 1 * cam_RR_D_tbp + 1 * cam_RR_AC_0 + 1 * cam_RR_AC_rbp + 1 * cam_RR_AC_tbp + 1 * cam_RR_AD_0 + 1 * cam_RR_AD_rbp + 1 * cam_RR_AD_tbp + 1 * cam_RR_BC_0 + 1 * cam_RR_BC_rbp + 1 * cam_RR_BC_tbp + 1 * cam_RR_BD_0 + 1 * cam_RR_BD_rbp + 1 * cam_RR_BD_tbp + 2 * cam_RR_CD_0 + 2 * cam_RR_CD_rbp + 2 * cam_RR_CD_tbp + 1 * cam_RR_ABC_0 + 1 * cam_RR_ABC_rbp + 1 * cam_RR_ABC_tbp + 1 * cam_RR_ABD_0 + 1 * cam_RR_ABD_rbp + 1 * cam_RR_ABD_tbp + 2 * cam_RR_ACD_0 + 2 * cam_RR_ACD_rbp + 2 * cam_RR_ACD_tbp + 2 * cam_RR_BCD_0 + 2 * cam_RR_BCD_rbp + 2 * cam_RR_BCD_tbp + 2 * cam_RR_ABCD_0 + 2 * cam_RR_ABCD_rbp + 2 * cam_RR_ABCD_tbp + 1 * cam_RT_C_0 + 1 * cam_RT_C_rbp + 1 * cam_RT_C_tbp + 1 * cam_RT_D_0 + 1 * cam_RT_D_rbp + 1 * cam_RT_D_tbp + 1 * cam_RT_AC_0 + 1 * cam_RT_AC_rbp + 1 * cam_RT_AC_tbp + 1 * cam_RT_AD_0 + 1 * cam_RT_AD_rbp + 1 * cam_RT_AD_tbp + 1 * cam_RT_BC_0 + 1 * cam_RT_BC_rbp + 1 * cam_RT_BC_tbp + 1 * cam_RT_BD_0 + 1 * cam_RT_BD_rbp + 1 * cam_RT_BD_tbp + 2 * cam_RT_CD_0 + 2 * cam_RT_CD_rbp + 2 * cam_RT_CD_tbp + 1 * cam_RT_ABC_0 + 1 * cam_RT_ABC_rbp + 1 * cam_RT_ABC_tbp + 1 * cam_RT_ABD_0 + 1 * cam_RT_ABD_rbp + 1 * cam_RT_ABD_tbp + 2 * cam_RT_ACD_0 + 2 * cam_RT_ACD_rbp + 2 * cam_RT_ACD_tbp + 2 * cam_RT_BCD_0 + 2 * cam_RT_BCD_rbp + 2 * cam_RT_BCD_tbp + 2 * cam_RT_ABCD_0 + 2 * cam_RT_ABCD_rbp + 2 * cam_RT_ABCD_tbp + 1 * cam_TR_C_0 + 1 * cam_TR_C_rbp + 1 * cam_TR_C_tbp + 1 * cam_TR_D_0 + 1 * cam_TR_D_rbp + 1 * cam_TR_D_tbp + 1 * cam_TR_AC_0 + 1 * cam_TR_AC_rbp + 1 * cam_TR_AC_tbp + 1 * cam_TR_AD_0 + 1 * cam_TR_AD_rbp + 1 * cam_TR_AD_tbp + 1 * cam_TR_BC_0 + 1 * cam_TR_BC_rbp + 1 * cam_TR_BC_tbp + 1 * cam_TR_BD_0 + 1 * cam_TR_BD_rbp + 1 * cam_TR_BD_tbp + 2 * cam_TR_CD_0 + 2 * cam_TR_CD_rbp + 2 * cam_TR_CD_tbp + 1 * cam_TR_ABC_0 + 1 * cam_TR_ABC_rbp + 1 * cam_TR_ABC_tbp + 1 * cam_TR_ABD_0 + 1 * cam_TR_ABD_rbp + 1 * cam_TR_ABD_tbp + 2 * cam_TR_ACD_0 + 2 * cam_TR_ACD_rbp + 2 * cam_TR_ACD_tbp + 2 * cam_TR_BCD_0 + 2 * cam_TR_BCD_rbp + 2 * cam_TR_BCD_tbp + 2 * cam_TR_ABCD_0 + 2 * cam_TR_ABCD_rbp + 2 * cam_TR_ABCD_tbp + 1 * cam_TT_C_0 + 1 * cam_TT_C_rbp + 1 * cam_TT_C_tbp + 1 * cam_TT_D_0 + 1 * cam_TT_D_rbp + 1 * cam_TT_D_tbp + 1 * cam_TT_AC_0 + 1 * cam_TT_AC_rbp + 1 * cam_TT_AC_tbp + 1 * cam_TT_AD_0 + 1 * cam_TT_AD_rbp + 1 * cam_TT_AD_tbp + 1 * cam_TT_BC_0 + 1 * cam_TT_BC_rbp + 1 * cam_TT_BC_tbp + 1 * cam_TT_BD_0 + 1 * cam_TT_BD_rbp + 1 * cam_TT_BD_tbp + 2 * cam_TT_CD_0 + 2 * cam_TT_CD_rbp + 2 * cam_TT_CD_tbp + 1 * cam_TT_ABC_0 + 1 * cam_TT_ABC_rbp + 1 * cam_TT_ABC_tbp + 1 * cam_TT_ABD_0 + 1 * cam_TT_ABD_rbp + 1 * cam_TT_ABD_tbp + 2 * cam_TT_ACD_0 + 2 * cam_TT_ACD_rbp + 2 * cam_TT_ACD_tbp + 2 * cam_TT_BCD_0 + 2 * cam_TT_BCD_rbp + 2 * cam_TT_BCD_tbp + 2 * cam_TT_ABCD_0 + 2 * cam_TT_ABCD_rbp + 2 * cam_TT_ABCD_tbp) / (2 * cam_tot)
- cam_rbp_tot = cam_RR_0_rbp + cam_RR_A_rbp + cam_RR_B_rbp + cam_RR_C_rbp + cam_RR_D_rbp + cam_RR_AB_rbp + cam_RR_AC_rbp + cam_RR_AD_rbp + cam_RR_BC_rbp + cam_RR_BD_rbp + cam_RR_CD_rbp + cam_RR_ABC_rbp + cam_RR_ABD_rbp + cam_RR_ACD_rbp + cam_RR_BCD_rbp + cam_RR_ABCD_rbp + cam_RT_0_rbp + cam_RT_A_rbp + cam_RT_B_rbp + cam_RT_C_rbp + cam_RT_D_rbp + cam_RT_AB_rbp + cam_RT_AC_rbp + cam_RT_AD_rbp + cam_RT_BC_rbp + cam_RT_BD_rbp + cam_RT_CD_rbp + cam_RT_ABC_rbp + cam_RT_ABD_rbp + cam_RT_ACD_rbp + cam_RT_BCD_rbp + cam_RT_ABCD_rbp + cam_TR_0_rbp + cam_TR_A_rbp + cam_TR_B_rbp + cam_TR_C_rbp + cam_TR_D_rbp + cam_TR_AB_rbp + cam_TR_AC_rbp + cam_TR_AD_rbp + cam_TR_BC_rbp + cam_TR_BD_rbp + cam_TR_CD_rbp + cam_TR_ABC_rbp + cam_TR_ABD_rbp + cam_TR_ACD_rbp + cam_TR_BCD_rbp + cam_TR_ABCD_rbp + cam_TT_0_rbp + cam_TT_A_rbp + cam_TT_B_rbp + cam_TT_C_rbp + cam_TT_D_rbp + cam_TT_AB_rbp + cam_TT_AC_rbp + cam_TT_AD_rbp + cam_TT_BC_rbp + cam_TT_BD_rbp + cam_TT_CD_rbp + cam_TT_ABC_rbp + cam_TT_ABD_rbp + cam_TT_ACD_rbp + cam_TT_BCD_rbp + cam_TT_ABCD_rbp
- ybar_rbp = (1 * cam_RR_A_rbp + 1 * cam_RR_B_rbp + 1 * cam_RR_C_rbp + 1 * cam_RR_D_rbp + 2 * cam_RR_AB_rbp + 2 * cam_RR_AC_rbp + 2 * cam_RR_AD_rbp + 2 * cam_RR_BC_rbp + 2 * cam_RR_BD_rbp + 2 * cam_RR_CD_rbp + 3 * cam_RR_ABC_rbp + 3 * cam_RR_ABD_rbp + 3 * cam_RR_ACD_rbp + 3 * cam_RR_BCD_rbp + 4 * cam_RR_ABCD_rbp + 1 * cam_RT_A_rbp + 1 * cam_RT_B_rbp + 1 * cam_RT_C_rbp + 1 * cam_RT_D_rbp + 2 * cam_RT_AB_rbp + 2 * cam_RT_AC_rbp + 2 * cam_RT_AD_rbp + 2 * cam_RT_BC_rbp + 2 * cam_RT_BD_rbp + 2 * cam_RT_CD_rbp + 3 * cam_RT_ABC_rbp + 3 * cam_RT_ABD_rbp + 3 * cam_RT_ACD_rbp + 3 * cam_RT_BCD_rbp + 4 * cam_RT_ABCD_rbp + 1 * cam_TR_A_rbp + 1 * cam_TR_B_rbp + 1 * cam_TR_C_rbp + 1 * cam_TR_D_rbp + 2 * cam_TR_AB_rbp + 2 * cam_TR_AC_rbp + 2 * cam_TR_AD_rbp + 2 * cam_TR_BC_rbp + 2 * cam_TR_BD_rbp + 2 * cam_TR_CD_rbp + 3 * cam_TR_ABC_rbp + 3 * cam_TR_ABD_rbp + 3 * cam_TR_ACD_rbp + 3 * cam_TR_BCD_rbp + 4 * cam_TR_ABCD_rbp + 1 * cam_TT_A_rbp + 1 * cam_TT_B_rbp + 1 * cam_TT_C_rbp + 1 * cam_TT_D_rbp + 2 * cam_TT_AB_rbp + 2 * cam_TT_AC_rbp + 2 * cam_TT_AD_rbp + 2 * cam_TT_BC_rbp + 2 * cam_TT_BD_rbp + 2 * cam_TT_CD_rbp + 3 * cam_TT_ABC_rbp + 3 * cam_TT_ABD_rbp + 3 * cam_TT_ACD_rbp + 3 * cam_TT_BCD_rbp + 4 * cam_TT_ABCD_rbp) / (4 * cam_rbp_tot)
- ybarN_rbp = (1 * cam_RR_A_rbp + 1 * cam_RR_B_rbp + 2 * cam_RR_AB_rbp + 1 * cam_RR_AC_rbp + 1 * cam_RR_AD_rbp + 1 * cam_RR_BC_rbp + 1 * cam_RR_BD_rbp + 2 * cam_RR_ABC_rbp + 2 * cam_RR_ABD_rbp + 1 * cam_RR_ACD_rbp + 1 * cam_RR_BCD_rbp + 2 * cam_RR_ABCD_rbp + 1 * cam_RT_A_rbp + 1 * cam_RT_B_rbp + 2 * cam_RT_AB_rbp + 1 * cam_RT_AC_rbp + 1 * cam_RT_AD_rbp + 1 * cam_RT_BC_rbp + 1 * cam_RT_BD_rbp + 2 * cam_RT_ABC_rbp + 2 * cam_RT_ABD_rbp + 1 * cam_RT_ACD_rbp + 1 * cam_RT_BCD_rbp + 2 * cam_RT_ABCD_rbp + 1 * cam_TR_A_rbp + 1 * cam_TR_B_rbp + 2 * cam_TR_AB_rbp + 1 * cam_TR_AC_rbp + 1 * cam_TR_AD_rbp + 1 * cam_TR_BC_rbp + 1 * cam_TR_BD_rbp + 2 * cam_TR_ABC_rbp + 2 * cam_TR_ABD_rbp + 1 * cam_TR_ACD_rbp + 1 * cam_TR_BCD_rbp + 2 * cam_TR_ABCD_rbp + 1 * cam_TT_A_rbp + 1 * cam_TT_B_rbp + 2 * cam_TT_AB_rbp + 1 * cam_TT_AC_rbp + 1 * cam_TT_AD_rbp + 1 * cam_TT_BC_rbp + 1 * cam_TT_BD_rbp + 2 * cam_TT_ABC_rbp + 2 * cam_TT_ABD_rbp + 1 * cam_TT_ACD_rbp + 1 * cam_TT_BCD_rbp + 2 * cam_TT_ABCD_rbp) / (2 * cam_rbp_tot)
- ybarC_rbp = (1 * cam_RR_C_rbp + 1 * cam_RR_D_rbp + 1 * cam_RR_AC_rbp + 1 * cam_RR_AD_rbp + 1 * cam_RR_BC_rbp + 1 * cam_RR_BD_rbp + 2 * cam_RR_CD_rbp + 1 * cam_RR_ABC_rbp + 1 * cam_RR_ABD_rbp + 2 * cam_RR_ACD_rbp + 2 * cam_RR_BCD_rbp + 2 * cam_RR_ABCD_rbp + 1 * cam_RT_C_rbp + 1 * cam_RT_D_rbp + 1 * cam_RT_AC_rbp + 1 * cam_RT_AD_rbp + 1 * cam_RT_BC_rbp + 1 * cam_RT_BD_rbp + 2 * cam_RT_CD_rbp + 1 * cam_RT_ABC_rbp + 1 * cam_RT_ABD_rbp + 2 * cam_RT_ACD_rbp + 2 * cam_RT_BCD_rbp + 2 * cam_RT_ABCD_rbp + 1 * cam_TR_C_rbp + 1 * cam_TR_D_rbp + 1 * cam_TR_AC_rbp + 1 * cam_TR_AD_rbp + 1 * cam_TR_BC_rbp + 1 * cam_TR_BD_rbp + 2 * cam_TR_CD_rbp + 1 * cam_TR_ABC_rbp + 1 * cam_TR_ABD_rbp + 2 * cam_TR_ACD_rbp + 2 * cam_TR_BCD_rbp + 2 * cam_TR_ABCD_rbp + 1 * cam_TT_C_rbp + 1 * cam_TT_D_rbp + 1 * cam_TT_AC_rbp + 1 * cam_TT_AD_rbp + 1 * cam_TT_BC_rbp + 1 * cam_TT_BD_rbp + 2 * cam_TT_CD_rbp + 1 * cam_TT_ABC_rbp + 1 * cam_TT_ABD_rbp + 2 * cam_TT_ACD_rbp + 2 * cam_TT_BCD_rbp + 2 * cam_TT_ABCD_rbp) / (2 * cam_rbp_tot)

Parameters
lC = 8616.61; lN = 322686; Kd_rbp_TT = 0.0006; kon_tbp = 1e+08; Kd_rbp_RT = 0.0006; kon_AT = 1e+09; kon_AR = 1e+09; kon_CR = 1e+07; cN = 0.000215; k_R2T_C = 10000; cC = 0.000317; kon_CT = 1e+07
k_R2T_N = 10000; Kd_tbp_RT = 1; KDT = 6.242e-05; conc_rbp = 1e-06; KBT = 9.192e-05; Kd_rbp_RR = 5e-11; Kd_rbp_TR = 7e-08; Kd_tbp_TT = 1; Kd_tbp_TR = 1; conc_cam = 1e-06; Kd_tbp_RR = 1e-09; conc_tbp = 1e-06
kon_rbp = 1e+08; KCT = 6.242e-05; KAT = 9.192e-05